forkhead box protein A1, hepatocyte nuclear factor 3-alpha
KEGG ortholog K09387
Symbol: FOXA1, HNF3A

Functional classification
- KEGG Orthology (KO) > Brite Hierarchies > Protein families: genetic information processing > Transcription factors
- Transcription factors > Eukaryotic type > Helix-turn-helix > Fork head/winged helix tissue-specific regulators

Genes in model organisms
- Homo sapiens (human): FOXA1
- Mus musculus (house mouse): Foxa1
- Rattus norvegicus (rat): Foxa1
- Danio rerio (zebrafish): foxa1

References
- Li Z et al. Foxa1 and Foxa2 regulate bile duct development in mice. J Clin Invest 119:1537-45 (2009) PMID:19436110
